Relations of Homo sapiens N-eicosanoylsphinganine in HumanCyc, through Pathway Commons
Pathway Commons derived these pairs by rule from the database's reactions. Any PMIDs belong to those reactions, and may not test the pair.

N-eicosanoylsphinganine is produced from icosanoyl-CoA(4-); sphinganine(1+).